Organism: Aromatoleum aromaticum (strain DSM 19018 / LMG 30748 / EbN1) (Azoarcus sp. (strain EbN1))

Member: Glycogen synthase, gene glgA (AZOSEA39420), UniProt Q5NXZ7, EC 2.4.1.21
  [(1->4)-alpha-D-glucosyl](n) + ADP-alpha-D-glucose = [(1->4)-alpha-D-glucosyl](n+1) + ADP + H(+) [RHEA:18189]
  Evidence for the pathway: by sequence model
Member: 1,4-alpha-glucan branching enzyme GlgB, gene glgB (AZOSEA39820), UniProt Q5NXV7, EC 2.4.1.18
  Transfers a segment of a (1->4)-alpha-D-glucan chain to a primary hydroxy group in a similar glucan chain.
  Function: Catalyzes the formation of the alpha-1,6-glucosidic linkages in glycogen by scission of a 1,4-alpha-linked oligosaccharide from growing alpha-1,4-glucan chains and the subsequent attachment of the oligosaccharide to the alpha-1,6 position.
  Evidence for the pathway: by sequence model
Member: Glucose-1-phosphate adenylyltransferase, gene glgC (AZOSEA39450), UniProt Q5NXZ4, EC 2.7.7.27
  alpha-D-glucose 1-phosphate + ATP + H(+) = ADP-alpha-D-glucose + diphosphate [RHEA:12120]
  Function: Involved in the biosynthesis of ADP-glucose, a building block required for the elongation reactions to produce glycogen. Catalyzes the reaction between ATP and alpha-D-glucose 1-phosphate (G1P) to produce pyrophosphate and ADP-Glc.
  Evidence for the pathway: by sequence model

Pathway: glycogen biosynthesis (glycan biosynthesis) in Aromatoleum aromaticum (strain DSM 19018 / LMG 30748 / EbN1) (Azoarcus sp. (strain EbN1)).
